Text mining of the figure suggests these Homo sapiens genes: MRE11, RAD50, BRCA1, ATM, RAD18, MDC1

Caption: Schematic representation of the SMC1 participating in DNA damage repair signaling pathway. After DSB induced, BRCA1, cohesin (SMC1, SMC3 and RAD21) and MRN complex (MRE11, Rad50 and NBS1) are recruited to the damage site. Intermolecular autophosphorylation of ATM dimmers leads to release of active ATM monomers. Active ATM monomers can phosphorylate substrates such as BRCA1, NBS1 and SMC1. Both BRCA1 and NBS1 are required for the phosphorylation of SMC1, fully assembled as part of cohesin, by activated ATM, thus inducing S phase arrest. PTIP, MDC1 and RAD18 are involved in regulating SMC1 phosphorylation. Green Arrows represent activating events and red perpendicular ends represent inhibitory events.
Paper: Structural Maintenance of Chromosomes protein 1: Role in Genome Stability and Tumorigenesis. Fei Yi, et al. Int J Biol Sci. 2017;13(8):1092-1099. PMC5599913, Figure 1
Pathway figure: The SMC1 participating in DNA damage repair signaling pathway
